MNXR135879: Lysophospholipase L2 (acyltransferase, 2-acyl-glycerophosphoglycerol, n-C18:1)

Reaction: sn-glycero-3-phospho-(1'-rac-glycerol) + acyl phosphatidylglycerol octadec-11-enoyl = 2-Acyl-sn-glycero-3-phosphoglycerol octadec-11-enoyl + Phosphatidylglycerol dioctadec-11-enoyl
Not balanced or not checked.

The same reaction in each source database:
- ModelSEED rxn08837 (Lysophospholipase L2 (acyltransferase, 2-acyl-glycerophosphoglycerol, n-C18:1); LPLIPAL2ATG181): 2-Acyl-sn-glycero-3-phosphoglycerol octadec-11-enoyl + Phosphatidylglycerol dioctadec-11-enoyl = Glycerophosphoglycerol + acyl phosphatidylglycerol octadec-11-enoyl
